Caption: a The biosynthetic gene cluster of acarbose (1) (acb cluster, GenBank accession no. Y18523.4). b The biosynthetic pathway to 1, including previously determined biosynthetic steps (blue arrow), possible conversion without experimental confirmation (gray dashed arrow), previously proposed biosynthetic steps (gray arrow), confirmed biosynthetic steps in this work (green arrow), and update of the previously proposed biosynthetic steps according to this work (purple arrow). The biosynthetic pathways to the C7-cyclitol moiety, the amino-deoxyhexose moiety, and the shunt products are highlighted in blue, yellow, and plum, respectively, and the previously proposed biosynthetic pathway to the C7-cyclitol moiety is highlighted in gray.
Paper: A severe leakage of intermediates to shunt products in acarbose biosynthesis. Qinqin Zhao, et al. Nat Commun. 2020;11:1468. PMC7081202, Fig. 1
Pathway figure: Severe leakage of intermediates to shunt products in acarbose biosynthesis
